# Signal recognition particle
Organism: Saccharomyces cerevisiae S288C
Complex Portal accession: CPX-609
Also called: SRP
Assembly: Heterohexamer

A conserved ribonucleoprotein particle, which includes in its structure a small cytoplasmic RNA (scRNA). In co-translational targeting of membrane and secretory proteins, SRP recognizes signal sequences as soon as they emerge from the ribosomal polypeptide exit tunnel and binds to the ribosome-nascent chain complex (RNC), leading to retardation of peptide elongation. The SRP-RNC complex is targeted to the endoplasmic reticulum (ER) membrane by interaction with the SRP receptor (SR). After docking to the membrane, the RNC is transferred to the protein-conducting channel, the translocon, and protein synthesis continues. The SRP-SR complex dissociates from the ribosome and, as a result of GTP hydrolysis, SRP and SR dissociate from each other. The genes encoding scR1 and SRP54 are not essential for growth, although SRP-deficient cells grow poorly, suggesting that an alternative, SRP-independent targeting pathway(s) to the ER membrane exists.

Properties: SRP is a 16 S particle. GTP binding to both SRP and SR is required for SRP-SR complex formation. Signal sequence binding and GTP-dependent interaction with SR are mediated by the SRP54 subunit, a multidomain protein with an N-terminal four-helix bundle (N domain), a central GTPase domain (G domain) and a C-terminal methionine-rich domain (M domain). The N-terminal domain (SRP54N) is tightly associated with the G domain (SRP54NG) and may be involved in regulating GTP affinity. At least SRP14, SRP21, SRP68 and SRP72 are proposed to get assembled together with scR1 RNA as a pre-SRP complex in the nucleolus which is exported to the cytoplasm.

Gene Ontology: signal recognition particle, endoplasmic reticulum targeting (GO:0005786); GTPase activity (GO:0003924); SRP-dependent cotranslational protein targeting to membrane, signal sequence recognition (GO:0006617)

Components:
- SRP54 (Signal recognition particle subunit SRP54, UniProt P20424), 1 copy
- SEC65 (Signal recognition particle subunit SEC65, UniProt P29478), 1 copy
- SRP21 (Signal recognition particle subunit SRP21, UniProt P32342), 1 copy
- SRP68 (Signal recognition particle subunit SRP68, UniProt P38687), 1 copy
- SRP72 (Signal recognition particle subunit SRP72, UniProt P38688), 1 copy
- SRP14 (Signal recognition particle subunit SRP14, UniProt P38985), 1 copy
- RNA URS00001CAAE9_559292, 1 copy

EC: 3.6.5.4
Rhea reactions: RHEA:19669
Evidence: physical interaction evidence used in manual assertion (ECO:0000353); intact:EBI-1251175
References: PMID 15718142, PMID 1655273, PMID 15837181